Pik3cg (MGI:MGI:1353576)
GO-CAM causal activity model. Organism: Mus musculus.

Annotated activities:
- Pik3cg acts causally upstream of or within positive regulation of catalytic activity [PMID 23008439]
- Pik3cg acts causally upstream of or within cellular response to cAMP [PMID 23008439]
- Pik3cg acts causally upstream of or within regulation of calcium ion transmembrane transport [PMID 23008439]
- Pik3cg acts causally upstream of or within protein phosphorylation [PMID 15192701]
- Pik3cg acts causally upstream of or within regulation of protein phosphorylation [PMID 23008439]
- Pik3cg acts causally upstream of or within negative regulation of fibroblast apoptotic process [PMID 15192701]